QR-6401
Type: synthetic organic

Targets:
cyclin dependent kinase 1 [CDK1] (inhibitor, inhibition; pIC50 7.7; human; PMID 36923916)
cyclin dependent kinase 2 [CDK2] (inhibitor, inhibition; pIC50 9.4; human; PMID 36923916)